Aebp2 (MGI:MGI:1338038)
Organism: Mus musculus
Type: Gene Ontology causal activity model

Annotated activities:
- Aebp2 acts causally upstream of or within regulation of DNA-templated transcription [direct assay: PMID 10329662]
- Aebp2 has transcription coregulator activity [mutant phenotype: PMID 10329662]
Other statements:
- Aebp2 (located in nucleus) [direct assay: PMID 10329662]
- Aebp2 (part of ESC/E(Z) complex (part of testis)) [direct assay: PMID 31451685]